Reaction: NADPH + O2 + Tazarotenic acid <-> H+ + H2O + NADP+ + Tazarotenic acid sulfoxide (SABIO-RK)

Homo sapiens: With NADH or NADPH as one donor, and incorporation of one atom of oxygen (EC 1.14.13), CYP26A1 (O43174). Source: Identification of Tazarotenic Acid as the First Xenobiotic Substrate of Human Retinoic Acid Hydroxylase CYP26A1 and CYP26B1 (PMID 26937021).
  NADPH + Tazarotenic acid + O2 => H+ + H2O + NADP+ + Tazarotenic acid sulfoxide; tissue HEK-293 cell; rate law Michaelis-Menten; recombinant; pH 7.4, 37 °C; concentration(unknown compound) 5e-09 M, Vmax/Km(Tazarotenic acid) 1.717e+04 M^-1 s^-1, concentration(NADPH) 0.001 M, concentration(Tazarotenic acid) 0 to 1e-05 M, Km(Tazarotenic acid) 2.4e-07 M
Homo sapiens: With NADH or NADPH as one donor, and incorporation of one atom of oxygen (EC 1.14.13), CYP26B1 (Q9NR63). Source: Identification of Tazarotenic Acid as the First Xenobiotic Substrate of Human Retinoic Acid Hydroxylase CYP26A1 and CYP26B1 (PMID 26937021).
  NADPH + Tazarotenic acid + O2 => Tazarotenic acid sulfoxide + H2O + NADP+ + H+; tissue liver; rate law Michaelis-Menten; recombinant; pH 7.4, 37 °C; concentration(unknown compound) 5e-09 M, concentration(Tazarotenic acid) 0 to 1e-05 M, concentration(NADPH) 0.001 M, Km(Tazarotenic acid) 1.01e-06 M, Vmax/Km(Tazarotenic acid) 6333 M^-1 s^-1